Organism: Homo sapiens
Source: miRTarBase
Content: experimentally tested microRNA to target interactions; genes are those of the organism named

Repressed targets with strong evidence (1):
- PODN (podocan): Luciferase reporter assay, qRT-PCR, Western blot; PMID 27608612

Weak evidence from HITS-CLIP, PMID 19536157 (15):
- ELF5 (E74 like ETS transcription factor 5)
- HNF4A (hepatocyte nuclear factor 4 alpha)
- LIF (LIF interleukin 6 family cytokine)
- LRRC20 (leucine rich repeat containing 20)
- MTRF1L (mitochondrial translation release factor 1 like)
- NLGN2 (neuroligin 2)
- PARD3B (par-3 family cell polarity regulator beta)
- PRKRIP1 (PRKR interacting protein 1)
- RBM18 (RNA binding motif protein 18)
- SPOPL (speckle type BTB/POZ protein like)
- TM4SF18 (transmembrane 4 L six family member 18)
- TOP2B (DNA topoisomerase II beta)
- TRABD2A (TraB domain containing 2A)
- TRIM66 (tripartite motif containing 66)
- XKR7 (XK related 7)

Weak evidence from HITS-CLIP, PMID 23313552 (10):
RNF38, RUNX1, STARD7, ZBTB25, ABCC1, PSMB7, RPP25, USP5, FOLR1, RPF2

Weak evidence from HITS-CLIP, PMID 23824327 (45):
AFF2, AGO3, AQR, BCLAF3, CD3D, CEP78, CLSTN2, CNNM3, CTNNBIP1, EPHA4, FADS1, GNG12, GPM6B, GRIN2B, IGF1R, IMMP2L, JPH2, KCNJ5-AS1, KIAA1549, LZIC, MAP1LC3B, MDGA2, MUC4, NDUFS2, ODR4,
OXSR1, PPP1R15A, PRKCB, RASGRP1, REEP2, RXRA, S100A7A, SHPK, SLC6A17, SRCIN1, SRPX2, SYNGAP1, TMEM169, TMEM213, TMOD3, TTLL12, UNC13D, ZFP91, ZNF274, ZNF660

Weak evidence from HITS-CLIP, PMID 24906430 (1):
APBB2

Weak evidence from HITS-CLIP, PMID 27418678 (2):
XRRA1, ZNF384

Weak evidence from PAR-CLIP, PMID 20371350 (3):
- CSDE1 (cold shock domain containing E1)
- HNRNPL (heterogeneous nuclear ribonucleoprotein L)
- PLPBP (pyridoxal phosphate binding protein)

Weak evidence from PAR-CLIP, PMID 21572407 (5):
- LMNB2 (lamin B2)
- UBXN2A (UBX domain protein 2A)
- ZBTB18 (zinc finger and BTB domain containing 18)
- MXD1 (MAX dimerization protein 1)
- ANAPC13 (anaphase promoting complex subunit 13)

Weak evidence from PAR-CLIP, PMID 22012620 (21):
ANKRD28, AOPEP, ATF3, BTG1, C2CD5, CCSAP, CELF1, CYP2C19, FJX1, HOMEZ, IL12RB2, IL17REL, NELFE, NONO, PLEK, SAR1B, SLC12A7, TPD52L3, TRIM13, ZNF582, ZNF827

Weak evidence from PAR-CLIP, PMID 22100165 (4):
GPR63, ALG8, SELENON, ELP2

Weak evidence from PAR-CLIP, PMID 22291592 (2):
POFUT1 SEMA7A

Weak evidence from PAR-CLIP, PMID 23446348 (6):
- DEK (DEK proto-oncogene)
- H2AC12 (H2A clustered histone 12)
- GATA6 (GATA binding protein 6)
- MNX1 (motor neuron and pancreas homeobox 1)
- EIF6 (eukaryotic translation initiation factor 6)
- ZNF772 (zinc finger protein 772)

Weak evidence from PAR-CLIP, PMID 23592263 (13):
ARL5B, FOXL2, FZD6, GXYLT1, HMOX1, NPAT, RPL18A, SETD5, SGK1, STX6, UBR7, URM1, ZNF426

Weak evidence from PAR-CLIP, PMID 26701625 (9):
- PDP1 (pyruvate dehydrogenase phosphatase catalytic subunit 1)
- NIBAN2 (niban apoptosis regulator 2)
- PLCG1 (phospholipase C gamma 1)
- FSCN1 (fascin actin-bundling protein 1)
- NFAT5 (nuclear factor of activated T cells 5)
- PLEKHM1 (pleckstrin homology and RUN domain containing M1)
- SON (SON DNA and RNA binding protein)
- NLRP9 (NLR family pyrin domain containing 9)
- MOB3A (MOB kinase activator 3A)

Weak evidence from PAR-CLIP, PMID 27292025 (6):
LIMK1, RRP7A, MDC1, ACAD10, GPRC5C, RAB11B

microRNA: hsa-miR-3180-5p
